# Vibrio cholerae infection - Homo sapiens (human)
KEGG pathway hsa05110
Organism: Homo sapiens (human) (Eukaryotes > Animals > Mammals > Primates)
Class: Human Diseases > Infectious disease: bacterial

Cholera toxin (CTX) is one of the main virulence factors of Vibrio cholerae. Once secreted, CTX B-chain (CTXB) binds to ganglioside GM1 on the surface of the host's cells. After binding takes place, the entire CTX complex is carried from plasma membrane (PM) to endoplasmic reticulum (ER). In the ER, the A-chain (CTXA) is recognized by protein disulfide isomerase (PDI), unfolded, and delivered to the membrane where the membrane-associated ER-oxidase, Ero1, oxidizes PDI to release the CTXA into the protein-conducting channel, Sec61. CTXA is then retro-translocated to the cytosol and induces water and electrolyte secretion by increasing cAMP levels via adenylate cyclase (AC) to exert toxicity. Other than CTX, Vibrio cholerae generates several toxins that are perilous to eukaryotic cells. Zonula occludens toxin (ZOT) causes tight junction disruption through protein kinase C-dependent actin polymerization. RTX toxin (RtxA) causes actin depolymerization by covalently cross-linking actin monomers into dimers, trimers, and higher multimers. Vibrio cholerae cytolysin (VCC) is an important pore-forming toxin. The assembly of VCC anion channels in cells cause vacuolization and lysis.

Interactions and regulation
* TCIRG1 group (TCIRG1, ATP6V1G3, ATP6V0E2, ATP6V0A2, ATP6V0D2, ATP6V1C2, ATP6V0A4, ATP6V1D, ATP6V1H, ATP6V1A, ATP6V1B1, ATP6V1B2, ATP6V0C, ATP6V1C1, ATP6V1E1, ATP6V0B, ATP6V1G2, ATP6V0A1, ATP6AP1, ATP6V0E1, ATP6V1E2, ATP6V0D1, ATP6V1F, ATP6V1G1) activates H+ by phosphorylation.
* ERO1A activates PDIA4.
* GNAS activates ADCY3/ADCY9.
* KCNQ1 activates Potassium cation by phosphorylation.
* KCNQ1 activates PRKACA/PRKACB/PRKACG, SLC12A2 and ADCY3/ADCY9 by phosphorylation via 3',5'-Cyclic AMP.
* PRKACA/PRKACB/PRKACG activates ADCY3/ADCY9 by phosphorylation via 3',5'-Cyclic AMP.
* PRKACA/PRKACB/PRKACG activates CFTR by phosphorylation.
* CFTR activates Cl- by phosphorylation.
* SLC12A2 activates Potassium cation, Sodium cation and Cl- by phosphorylation.
* SLC12A2 activates PRKACA/PRKACB/PRKACG and ADCY3/ADCY9 by phosphorylation via 3',5'-Cyclic AMP.
* PRKCA activates PLCG1/PLCG2 by phosphorylation via Diacylglycerol.
* PRKCA activates ACTB/ACTG1 by phosphorylation.

Genes
* ATP6V1FP2 (101927180): V-type proton ATPase subunit F-like [K02151]
* TCIRG1 (10312): T cell immune regulator 1, ATPase H+ transporting V0 subunit a3 [K02154]
* CFTR (1080): CF transmembrane conductance regulator [K05031; EC 5.6.1.6]
* ADCY3 (109): adenylate cyclase 3 [K08043; EC 4.6.1.1]
* KDELR1 (10945): KDEL endoplasmic reticulum protein retention receptor 1 [K10949]
* SEC61B (10952): SEC61 translocon subunit beta [K09481]
* KDELR2 (11014): KDEL endoplasmic reticulum protein retention receptor 2 [K10949]
* KDELR3 (11015): KDEL endoplasmic reticulum protein retention receptor 3 [K10949]
* ADCY9 (115): adenylate cyclase 9 [K08049; EC 4.6.1.1]
* ATP6V1G3 (127124): ATPase H+ transporting V1 subunit G3 [K02152]
* ATP6V0E2 (155066): ATPase H+ transporting V0 subunit e2 [K02153]
* SEC61G (23480): SEC61 translocon subunit gamma [K07342]
* ATP6V0A2 (23545): ATPase H+ transporting V0 subunit a2 [K02154]
* ATP6V0D2 (245972): ATPase H+ transporting V0 subunit d2 [K02146]
* ATP6V1C2 (245973): ATPase H+ transporting V1 subunit C2 [K02148]
* GNAS (2778): GNAS complex locus [K04632]
* SEC61A1 (29927): SEC61 translocon subunit alpha 1 [K10956]
* ERO1A (30001): endoplasmic reticulum oxidoreductase 1 alpha [K10950; EC 1.8.4.-]
* ARF1 (375): ARF GTPase 1 [K07937]
* KCNQ1 (3784): potassium voltage-gated channel subfamily Q member 1 [K04926]
* ATP6V0A4 (50617): ATPase H+ transporting V0 subunit a4 [K02154]
* ATP6V1D (51382): ATPase H+ transporting V1 subunit D [K02149]
* ATP6V1H (51606): ATPase H+ transporting V1 subunit H [K02144]
* ATP6V1A (523): ATPase H+ transporting V1 subunit A [K02145; EC 7.1.2.2]
* ATP6V1B1 (525): ATPase H+ transporting V1 subunit B1 [K02147]
* ATP6V1B2 (526): ATPase H+ transporting V1 subunit B2 [K02147]
* ATP6V0C (527): ATPase H+ transporting V0 subunit c [K02155]
* ATP6V1C1 (528): ATPase H+ transporting V1 subunit C1 [K02148]
* ATP6V1E1 (529): ATPase H+ transporting V1 subunit E1 [K02150]
* ATP6V0B (533): ATPase H+ transporting V0 subunit b [K03661]
* PLCG1 (5335): phospholipase C gamma 1 [K01116; EC 3.1.4.11]
* PLCG2 (5336): phospholipase C gamma 2 [K05859; EC 3.1.4.11]
* ATP6V1G2 (534): ATPase H+ transporting V1 subunit G2 [K02152]
* ATP6V0A1 (535): ATPase H+ transporting V0 subunit a1 [K02154]
* ATP6AP1 (537): ATPase H+ transporting accessory protein 1 [K03662]
* SEC61A2 (55176): SEC61 translocon subunit alpha 2 [K10956]
* PRKACA (5566): protein kinase cAMP-activated catalytic subunit alpha [K04345; EC 2.7.11.11]
* PRKACB (5567): protein kinase cAMP-activated catalytic subunit beta [K04345; EC 2.7.11.11]
* PRKACG (5568): protein kinase cAMP-activated catalytic subunit gamma [K04345; EC 2.7.11.11]
* PRKCA (5578): protein kinase C alpha [K02677; EC 2.7.11.13]
* ACTB (60): actin beta [K05692]
* SLC12A2 (6558): solute carrier family 12 member 2 [K10951]
* TJP1 (7082): tight junction protein 1 [K05701]
* ACTG1 (71): actin gamma 1 [K05692]
* ATP6V0E1 (8992): ATPase H+ transporting V0 subunit e1 [K02153]
* ATP6V1E2 (90423): ATPase H+ transporting V1 subunit E2 [K02150]
* ATP6V0D1 (9114): ATPase H+ transporting V0 subunit d1 [K02146]
* ATP6V1F (9296): ATPase H+ transporting V1 subunit F [K02151]
* TJP2 (9414): tight junction protein 2 [K06098]
* ATP6V1G1 (9550): ATPase H+ transporting V1 subunit G1 [K02152]
* PDIA4 (9601): protein disulfide isomerase family A member 4 [K09582; EC 5.3.4.1]

Compounds on the reference map, across all species
Ammonia; H+; Diacylglycerol; Potassium cation; 3',5'-Cyclic AMP; Cl-; D-myo-Inositol 1,4,5-trisphosphate; Sodium cation; D-Galactosyl-N-acetyl-D-galactosaminyl-(N-acetylneuraminyl)-D-galactosyl-D-glucosylceramide

Diseases
* Cholera (H00110)

Related pathways
* Oxidative phosphorylation; Tight junction

References
* Trucksis M et al. Vibrio cholerae ACE stimulates Ca(2+)-dependent Cl(-)/HCO(3)(-) secretion in T84 cells in vitro. Am J Physiol Cell Physiol 279:C567-77 (2000) doi:10.1152/ajpcell.2000.279.3.C567
* Fullner KJ and Mekalanos JJ. In vivo covalent cross-linking of cellular actin by the Vibrio cholerae RTX toxin. EMBO J 19:5315-23 (2000) doi:10.1093/emboj/19.20.5315
* Lencer WI. Microbes and microbial Toxins: paradigms for microbial-mucosal toxins. V. Cholera: invasion of the intestinal epithelial barrier by a stably folded protein toxin. Am J Physiol Gastrointest Liver Physiol 280:G781-6 (2001) doi:10.1152/ajpgi.2001.280.5.G781
* Moschioni M et al. The Vibrio cholerae haemolysin anion channel is required for cell vacuolation and death. Cell Microbiol 4:397-409 (2002) doi:10.1046/j.1462-5822.2002.00199.x
* Tsai B and Rapoport TA. Unfolded cholera toxin is transferred to the ER membrane and released from protein disulfide isomerase upon oxidation by Ero1. J Cell Biol 159:207-16 (2002) doi:10.1083/jcb.200207120
* Fujinaga Y et al. Gangliosides that associate with lipid rafts mediate transport of cholera and related toxins from the plasma membrane to endoplasmic reticulm. Mol Biol Cell 14:4783-93 (2003) doi:10.1091/mbc.E03-06-0354
* Fasano A. Toxins and the gut: role in human disease. Gut 50 Suppl 3:III9-14 (2002) doi:10.1136/gut.50.suppl_3.iii9
* Uzzau S and Fasano A. Cross-talk between enteric pathogens and the intestine. Cell Microbiol 2:83-9 (2000) doi:10.1046/j.1462-5822.2000.00041.x
* Sandkvist M. Type II secretion and pathogenesis. Infect Immun 69:3523-35 (2001) doi:10.1128/IAI.69.6.3523-3535.2001
* Field M. Intestinal ion transport and the pathophysiology of diarrhea. J Clin Invest 111:931-43 (2003) doi:10.1172/JCI18326
* Lencer WI and Tsai B. The intracellular voyage of cholera toxin: going retro. Trends Biochem Sci 28:639-45 (2003) doi:10.1016/j.tibs.2003.10.002
* De Haan L and Hirst TR. Cholera toxin: a paradigm for multi-functional engagement of cellular mechanisms (Review). Mol Membr Biol 21:77-92 (2004) doi:10.1080/09687680410001663267
* Chinnapen DJ et al. Rafting with cholera toxin: endocytosis and trafficking from plasma membrane to ER. FEMS Microbiol Lett 266:129-37 (2007) doi:10.1111/j.1574-6968.2006.00545.x
* Sheahan KL et al. Autoprocessing of the Vibrio cholerae RTX toxin by the cysteine protease domain. EMBO J 26:2552-61 (2007) doi:10.1038/sj.emboj.7601700
* Fasano A. Intestinal zonulin: open sesame! Gut 49:159-62 (2001) doi:10.1136/gut.49.2.159
